Ortholog: lecithin-cholesterol acyltransferase
KEGG ortholog K00650
Symbol: LCAT
EC: 2.3.1.43

[Reactions catalysed]
  Phosphatidylcholine + Sterol <=> 1-Acyl-sn-glycero-3-phosphocholine + Steryl ester (R02114)

[Pathways]
  Glycerophospholipid metabolism (map00564)
  Cholesterol metabolism (map04979)

[Diseases]
  Lecithin:cholesterol acyltransferase deficiency (H00158)
  Atherosclerosis (H02505)

[Functional classification]
  Enzymes > 2. Transferases > 2.3  Acyltransferases > 2.3.1  Transferring groups other than aminoacyl groups > 2.3.1.43  phosphatidylcholine---sterol O-acyltransferase

[Genes in model organisms]
  Homo sapiens (human): LCAT
  Mus musculus (house mouse): Lcat
  Rattus norvegicus (rat): Lcat
  Danio rerio (zebrafish): lcat

[Cross-references]
  GO: 0004607

[References]
  Yang CY et al. Lecithin:cholesterol acyltransferase. Functional regions and a structural model of the enzyme. J Biol Chem 262:3086-91 (1987) PMID:2880847
